MNXR152181: Gly-Phe aminopeptidase

Reaction: glycine (MNXM29) + L-phenylalanine (MNXM741664) = Gly-Phe (MNXM739791) + H2O (WATER)
Not balanced or not checked.
EC numbers: 3.4.11.2 (membrane alanyl aminopeptidase)

The same reaction in each source database:
- ModelSEED rxn12846 (Gly-Phe aminopeptidase): H2O + Gly-Phe = Glycine + L-Phenylalanine
